Reaction: 4-hydroxybenzyl alcohol + NAD(+) = NADH + H(+) + 4-hydroxybenzaldehyde
Mass and charge balanced.
Compounds:
- 4-hydroxybenzyl alcohol (MNXM107505; chebi:67410), C7H8O2, charge 0, SMILES OCC1=CC=C(O)C=C1
- NAD(+) (MNXM8; chebi:57540), C21H26N7O14P2, charge -1, SMILES NC(=O)C1=CC=C[N+]([C@@H]2O[C@H](COP(=O)([O-])OP(=O)([O-])OC[C@H]3O[C@@H](N4C=NC5=C4N=CN=C5N)[C@H](O)[C@@H]3O)[C@@H](O)[C@H]2O)=C1
- NADH (MNXM10; chebi:57945), C21H27N7O14P2, charge -2, SMILES NC(=O)C1=CN([C@@H]2O[C@H](COP(=O)([O-])OP(=O)([O-])OC[C@H]3O[C@@H](N4C=NC5=C4N=CN=C5N)[C@H](O)[C@@H]3O)[C@@H](O)[C@H]2O)C=CC1
- H(+) (MNXM1; mnx:PROTON), H, charge 1, SMILES [H+]
- 4-hydroxybenzaldehyde (MNXM577; chebi:17597), C7H6O2, charge 0, SMILES O=CC1=CC=C(O)C=C1

The same reaction in each source database:
- BiGG: H+ + Nicotinamide adenine dinucleotide - reduced + 4-Hydroxybenzaldehyde = Nicotinamide adenine dinucleotide + 4-Hydroxy-benzyl alcohol
- ModelSEED: NAD + 4-Hydroxy-benzylalcohol = NADH + H+ + p-Hydroxybenzaldehyde
- VMH: Nicotinamide adenine dinucleotide + 4-Hydroxy-benzyl alcohol => h + Nicotinamide adenine dinucleotide - reduced + 4-Hydroxybenzaldehyde (iJN746)

Names: 4 hydroxy benzyl alcohol dehydrogenase; 4-hydroxy-benzyl-alcohol dehydrogenase; RXNIM-6212

Source identifiers: BiGG 4HBADH, ModelSEED rxn12239, VMH 4HBADH
MetaNetX MNXR136831
